NarP regulon
Vibrio vulnificus CMCP6, RegPrecise 3

Biological process: Nitrate and nitrite respiration
Effector: Nitrite; Nitrate
Regulator family: LuxR
Regulator locus tag: VV20718
Regulog: NarP - Vibrionales
Regulator type: Transcription factor
Regulation mode: activator (repressor)
Size: 39 genes in 11 operons
Method: comparative genomics reconstruction; positions are relative to the first gene's start codon

Regulated operons:
- adhE. Site: CACCACTTTGGGGGTA at -208 (score 4.6). Genes: adhE (VV1_3111): Alcohol dehydrogenase (EC 1.1.1.1); Acetaldehyde dehydrogenase (EC 1.2.1.10).
- napD-napA-napB-napC. Site: TACCCCCTAAGGGGTA at -628 (score 5.3). Genes: napD (VV20720): Periplasmic nitrate reductase component NapD; napA (VV20721): Periplasmic nitrate reductase precursor (EC 1.7.99.4); napB (VV20722): Nitrate reductase cytochrome c550-type subunit; napC (VV20723): Cytochrome c-type protein NapC.
- aspA-dcuA. Site: TACCCCTTTAGAGTTA at -225 (score 5.1). Genes: aspA (VV1_1249): Aspartate ammonia-lyase (EC 4.3.1.1); dcuA (VV1_1248): C4-dicarboxylate transporter.
- moaA-moaB-moaC-moaD-moaE. Site: TACTCACAAGGTGGTA at -256 (score 4.4). Genes: moaA (VV1_3088): Molybdenum cofactor biosynthesis protein MoaA; moaB (VV1_3087): Molybdenum cofactor biosynthesis protein MoaB; moaC (VV1_3086): Molybdenum cofactor biosynthesis protein MoaC; moaD (VV1_3085): Molybdenum cofactor biosynthesis protein MoaD; moaE (VV1_3084): Molybdenum cofactor biosynthesis protein MoaE.
- nirB-nirD-nirC-cysG. Sites: TACCCCTTTAGGGTAG at -106 (score 4.1); TAACCCTTAGGAAGTA at -18 (score 4.7). Genes: nirB (VV20370): Nitrite reductase large subunit (EC 1.7.1.4); nirD (VV20369): Nitrite reductase small subunit (EC 1.7.1.4); nirC (VV20368): Nitrite transporter, FNT family; cysG (VV20367): Uroporphyrinogen-III methyltransferase (EC 2.1.1.107).
- nrfB-nfrC-nrfD-nrfE-nrfX. Sites: TACCCCTAAAGGGGTA at -305 (score 5.4); TACTACTAAAGAGTAG at -203 (score 3.7). Genes: nrfB (VV1_3034): Cytochrome c-type protein NrfB precursor; nfrC (VV1_3033): Nitrite reductase, Fe-S center subunit; nrfD (VV1_3032): Nitrite reductase, NrfD component; nrfE (VV1_3031): Nitrite reductase, cytochrome c-type heme lyase subunit nrfE; nrfX (VV1_3030): Nitrite reductase, predicted component NrfX.
- nrtC-nrtB-nrtD-nirB4-nirD4. Site: TACTACTTTGGGGGTA at -155 (score 4.9). Genes: nrtC (VV20393): Nitrate ABC transporter, substrate-binding protein; nrtB (VV20392): Nitrate ABC transporter, permease protein; nrtD (VV20391): Nitrate ABC transporter, ATP-binding protein; nirB4 (VV20390): Nitrite reductase large subunit (EC 1.7.1.4); nirD4 (VV20389): Nitrite reductase large subunit (EC 1.7.1.4).
- pflB. Site: TTCTACTAAAAAGGTA at -24 (score 4). Genes: pflB (VV1_2098): Pyruvate formate-lyase (EC 2.3.1.54).
- ccmA-ccmB-ccmC-ccmD-ccmE-ccmF-ccmG-ccmH-ccmH. Site: TCACTCTATAGAGGTA at -146 (score 4.3). Genes: ccmA (VV1_1961): ABC transporter involved in cytochrome c biogenesis, ATPase component CcmA; ccmB (VV1_1962): ABC transporter involved in cytochrome c biogenesis, CcmB subunit; ccmC (VV1_1963): Cytochrome c-type biogenesis protein CcmC, putative heme lyase for CcmE; ccmD (VV1_1964): Cytochrome c-type biogenesis protein CcmD, interacts with CcmCE; ccmE (VV1_1965): Cytochrome c-type biogenesis protein CcmE, heme chaperone; ccmF (VV1_1966): Cytochrome c heme lyase, subunit CcmF; ccmG (VV1_1967): Cytochrome c-type biogenesis protein CcmG/DsbE, thiol:disulfide oxidoreductase; ccmH (VV1_1968): Cytochrome c heme lyase, subunit CcmH; ccmH (VV1_1969): Cytochrome c heme lyase, subunit CcmH.
- nrfA. Site: TACCCCTTTAGGGGTA at -192 (score 5.4). Genes: nrfA (VV1_3035): Nitrite reductase, cytochrome c(552).
- narQ-narP. Site: TACCCCTTAGGGGGTA at -189 (score 5.3). Genes: narQ (VV20719): Nitrate/nitrite sensor protein NarQ (EC 2.7.3.-); narP (VV20718): Nitrate/nitrite response regulator protein NarP, LuxR family.
